EC 5.5.1.12: copalyl diphosphate synthase

Reaction catalysed:
- (2E,6E,10E)-geranylgeranyl diphosphate = (+)-copalyl diphosphate
Comments:
- In some plants, such as Salvia miltiorrhiza, this enzyme is monofunctional.
- In other plants this activity is often a part of a bifunctional enzyme.
- For example, in Selaginella moellendorffii this activity is catalyzed by a bifunctional enzyme that also catalyzes EC 4.2.3.131, while in the tree Abies grandis (grand fir) it is catalyzed by a bifunctional enzyme that also catalyzes EC 4.2.3.18.
Class: Isomerases (EC 5.-.-.-) > Intramolecular lyases (EC 5.5.-.-) > Intramolecular lyases (EC 5.5.1.-)
Rhea reactions: (2E,6E,10E)-geranylgeranyl diphosphate = (+)-copalyl diphosphate (RHEA:24316)
Cofactors recorded on its proteins: Mg(2+) (23), K(+) (1)
Pathways recorded on its proteins:
- Terpene metabolism; oleoresin biosynthesis (9)
- Secondary metabolite biosynthesis; terpenoid biosynthesis (8)
- Terpene metabolism; ginkgolide biosynthesis (1)

Swiss-Prot proteins (23 in 16 organisms):
- Abies balsamea (Balsam fir) (Pinus balsamea): TPS-ISO (H8ZM71), LAS (H8ZM70)
- Abies grandis (Grand fir) (Pinus grandis): AS (Q38710)
- Diaporthe amygdali (Fusicoccum amygdali): PaDC1 (B2DBF0), PaDC2 (B2DBF1)
- Ginkgo biloba (Ginkgo) (Maidenhair tree): LPS (Q947C4)
- Isodon japonicus (Scutellaria japonica): CPS2 (A0A5P8DHZ6)
- Isodon rubescens (Rabdosia rubescens): CPS1 (A0A1X9IRQ7), CPS2 (A0A1X9IRP7)
- Marrubium vulgare (White horehound): CPS3 (A0A075FA51)
- Picea abies (Norway spruce) (Picea excelsa): TPS-LAS (Q675L4), TPS-ISO (Q675L5)
- Pinus banksiana (Jack pine) (Pinus divaricata): TPS-LAS1 (M4HXU6)
- Pinus contorta (Shore pine) (Lodgepole pine): TPS-LAS1 (M4HY05), TPS-LAS2 (M4HYC6)
- Pinus taeda (Loblolly pine): LPS (Q50EK2)
- Salvia miltiorrhiza (Chinese sage): CPS1 (B8PQ84)
- Selaginella moellendorffii (Gemmiferous spikemoss) (Kungiselaginella moellendorffii): CPS2 (J9R388), MDS (G9MAN7), CPS1 (J9QS23)
- Streptomyces anulatus (Streptomyces chrysomallus): rmnB (A0A0H5BB17)
- Streptomyces cyslabdanicus: cldB (A0A0H5BB10)
- Talaromyces verruculosus (Penicillium verruculosum): PvCPS (A0A348FUE1)
